Relations of Homo sapiens LINC01526 in Comparative Toxicogenomics Database, through Pathway Commons

LINC01526 is affected by S-(1,2-dichlorovinyl)-L-cysteine [PMID 35811015]; gold molecular entity [PMID 34973136]; lipopolysaccharide [PMID 35811015].